One subsystem of Ankrah2021 - Genome scale metabolic model of Drosophila gut microbe Acetobacter pomorum (BioModels MODEL2002040003), a genome-scale metabolic model of Acetobacter pomorum: 4 reactions and 1 gene.

- 2 H+ + Nicotinamide adenine dinucleotide - reduced + O2 + Salicylate -> Catechol + CO2 + H2O + Nicotinamide adenine dinucleotide in the cytoplasm. salicylate,NADH:oxygen oxidoreductase (1-hydroxylating, (EC 1.14.13.1), encoded by ApDm4_1793.
- 1-Hydroxy-2-naphthoate + 2 H+ + Nicotinamide adenine dinucleotide - reduced + O2 -> 1,2-Naphthalenediol + CO2 + H2O + Nicotinamide adenine dinucleotide in the cytoplasm. rxn03906 (EC 1.14.13.1), encoded by ApDm4_1793.
- 3-Methylsalicylate + 2 H+ + Nicotinamide adenine dinucleotide - reduced + O2 -> 3-Methylcatechol + CO2 + H2O + Nicotinamide adenine dinucleotide in the cytoplasm. salicylate,NADH:oxygen oxidoreductase (EC 1.14.13.1), encoded by ApDm4_1793.
- 2 H+ + m-Cresotic acid + Nicotinamide adenine dinucleotide - reduced + O2 -> 4-Methylcatechol + CO2 + H2O + Nicotinamide adenine dinucleotide in the cytoplasm. salicylate,NADH:oxygen oxidoreductase (EC 1.14.13.1), encoded by ApDm4_1793.

Subsystem: Dioxin degradation